superpathway of L-aspartate and L-asparagine biosynthesis (MetaCyc pathway; reactions matched in BKMS-react)

- tryptophanyl aminopeptidase (EC 3.4.11.17); beta-aspartyl-peptidase (EC 3.4.19.5) [Homo sapiens ASRGL1; Mus musculus Asrgl1; Escherichia coli K-12 iaaA; Arabidopsis thaliana At5g61540, At5g08100, At3g16150]; asparaginase (EC 3.5.1.1) [Homo sapiens ASRGL1, ASPG; Mus musculus Asrgl1, Aspg; Saccharomyces cerevisiae S288C ASP3-1, ASP3-2, ASP3-3, ASP3-4, ASP1; Escherichia coli K-12 ansA, ansB; Bacillus subtilis subsp. subtilis str. 168 ansA, ansZ]; aryl-acylamidase (EC 3.5.1.13); glutaminase (EC 3.5.1.2) [Homo sapiens ASNS, QRSL1, GLS, GLS2, CAD; Mus musculus Asns, Qrsl1, Gls, Gls2, Cad; Saccharomyces cerevisiae S288C HER2, HIS7, URA2, SNO1, SNO2, SNO3; Escherichia coli K-12 glsA1, glsA2, hisH; Arabidopsis thaliana GATA, HISN4, PDX2; Bacillus subtilis subsp. subtilis str. 168 gatA, glsA1, glsA2, hisH, pdxT, purQ]; N4-(beta-N-acetylglucosaminyl)-L-asparaginase (EC 3.5.1.26) [Homo sapiens AGA; Mus musculus Aga]; omega-amidase (EC 3.5.1.3) [Homo sapiens NIT2; Mus musculus Nit2; Saccharomyces cerevisiae S288C NIT3; Escherichia coli K-12 yafV; Arabidopsis thaliana NLP3]; glutamin-(asparagin-)ase (EC 3.5.1.38); cyanoalanine nitrilase (EC 3.5.5.4) [Arabidopsis thaliana NIT4]: L-asparagine + H2O = L-aspartate + NH3
   note: natural substrates
   ids: KEGG R00485; MetaCyc ASPARAGHYD-RXN; SABIO-RK 917; BRENDA BR22679
- aspartate ammonia-lyase (EC 4.3.1.1) [Escherichia coli K-12 aspA; Bacillus subtilis subsp. subtilis str. 168 ansB]; methylaspartate ammonia-lyase (EC 4.3.1.2): L-aspartate = fumarate + NH3
   note: natural substrates
   ids: KEGG R00490; MetaCyc ASPARTASE-RXN; SABIO-RK 922; BRENDA BR481
Gene names in square brackets are Swiss-Prot proteins with that EC number.